Purine deoxyribonucleoside
KEGG compound C20463
Also called: Purine 2'-deoxyribonucleoside

## Properties
  Formula: C10H12N4O3
  Exact mass: 236.0909
  Mol weight: 236.23

## Reactions
  Purine deoxyribonucleoside + Orthophosphate <=> Purine + 2-Deoxy-D-ribose 1-phosphate (R10244, EC 2.4.2.1)

## Classification
  Glycosides > N-glycosides

## Comment
  Generic compound in reaction hierarchy

## Cross-references
  PubChem: 163312200
